Pathway: 2-deoxy-D-ribose 1-phosphate degradation
Organism: Vibrio atlanticus (strain LGP32) (Vibrio splendidus (strain Mel32))

Class: Carbohydrate degradation

Sub-pathway: D-glyceraldehyde 3-phosphate and acetaldehyde from 2-deoxy-alpha-D-ribose 1-phosphate
Step 2 of 2: Deoxyribose-phosphate aldolase, gene deoC (VS_2463), UniProt B7VJF8, EC 4.1.2.4
  2-deoxy-D-ribose 5-phosphate = D-glyceraldehyde 3-phosphate + acetaldehyde [RHEA:12821]
  Location: Cytoplasm
  Evidence for the pathway: by sequence model
